A compound

## Properties
* Formula: C12H22O11
* Exact mass: 342.1162
* Mol weight: 342.30

## Reactions
* alpha-Maltose <=> this compound (R07319, EC 5.1.3.21)

The compound described above: beta-Maltose
KEGG compound C01971

## Cross-references
* CAS: 133-99-3
* PubChem: 5072
* ChEBI: 18147
* PDB-CCD: N9S[PDBj]
